Category: MS4A
Organism: Homo sapiens
Source: UniProt family, family

Members (16):
MS4A1, MS4A10, MS4A12, MS4A13, MS4A14, MS4A15, MS4A18, MS4A2, MS4A3, MS4A4A, MS4A4E, MS4A5, MS4A6A, MS4A6E, MS4A7, MS4A8